Relations of Homo sapiens MAS1L in Comparative Toxicogenomics Database, through Pathway Commons

MAS1L is affected by 4,4'-sulfonyldiphenol [PMID 31601247]; Resveratrol [PMID 23557933]; benzo[a]pyrene [PMID 27901495]; folic acid [PMID 21867686].